Reaction: ADP-beta-D-ribose + 3-Acetylpyridine + H(+) = 3-Acetylpyridine-adenine dinucleotide + H2O
Mass and charge balanced.
Compounds:
- ADP-beta-D-ribose (MNXM1104545; chebi:191409), C15H23N5O14P2, charge 0, SMILES NC1=C2N=CN([C@@H]3O[C@H](COP(=O)(O)OP(=O)(O)OC[C@H]4O[C@@H](O)[C@H](O)[C@@H]4O)[C@@H](O)[C@H]3O)C2=NC=N1
- 3-Acetylpyridine (MNXM117373; chebi:166501), C7H7NO, charge 0, SMILES CC(=O)C1=CC=CN=C1
- H(+) (MNXM1; mnx:PROTON), H, charge 1, SMILES [H+]
- 3-Acetylpyridine-adenine dinucleotide (MNXM728473; sabiorkM:21363), C22H29N6O14P2, charge 1, SMILES CC(=O)C1=C[N+](C2OC(COP(=O)(O)OP(=O)(O)OCC3OC(N4C=NC5=C(N)N=CN=C54)C(O)C3O)C(O)C2O)=CC=C1
- H2O (WATER; mnx:WATER), H2O, charge 0, SMILES [H]O[H]

The same reaction in each source database:
- SABIO-RK: H2O + 3-Acetylpyridine-adenine dinucleotide = ADPribose + 3-Acetylpyridine

Names: ADP-ribosyl cyclase/cyclic ADP-ribose hydrolase
EC numbers: 3.2.2.6 (ADP-ribosyl cyclase/cyclic ADP-ribose hydrolase)
Source identifiers: SABIO-RK 11300
MetaNetX MNXR130395
